# hsa-miR-497-5p

Organism: Homo sapiens
Source: DIANA-TarBase

Experimentally supported targets (473):
RNF114, PDIA6, FGF2, PARP16, DAGLB, KARS1, SMC3, STEAP4, RPS6, SRI, PREP, ANKRD36, TRAPPC10, NECTIN1, DCUN1D5, MESD, DIAPH1, RIN1, CACNA2D1, CPNE1, DVL3, PLEK, RNF138, SCAMP2, UBQLN2,
SPTBN1, GGA3, CRIM1, SZT2, ASNS, SLC6A5, CEMIP2, SMARCA5, YRDC, FRK, DSE, CNIH1, RPLP0, MTMR4, HMGA1, CDS2, SLC39A14, CBX6, GATC, GLMP, TM2D2, ETF1, DAD1, NCOR2, CTSA,
ATP13A3, SEMA4C, SMAP1, ALDOA, BTG2, IGF2R, STK38, GSR, DNAJB4, AKT2, PFKM, AMMECR1L, CXCL5, BCL2L13, TMEM87B, WNT5A, MMP1, MTMR3, PREB, CLCN3, OSBPL3, AKAP11, GRB2, CARS1, EPG5,
EMD, TMEM43, FN1, SKI, TRAPPC9, SELENOW, PURA, PPP1R15A, MYT1L, HUWE1, TBC1D13, APLP2, DYNC1H1, SON, RPS6KA3, GBF1, MAP7, KDELR2, IFT122, GP2, FLVCR2, GUCD1, UBE2QL1, CD300A, RAB8B,
PUM2, ZCCHC2, ABL2, SLC71A1, HAPSTR1, PLEKHM2, SMAD7, CPEB2, HIPK2, ELMO2, NUFIP2, LRPAP1, ARHGEF18, GSN, UBE3A, UBR4, PPP6R3, ZNF652, PRR12, UBE4B, TNRC6A, NTN4, CFAP157, SLC61A1, SSRP1,
DDX17, TXNIP, ZNF281, VEGFA, RPL14, CYSTM1, HSPA5, LIMD2, FAM43A, ABCF2, FARSA, FUCA2, FBN1, RTN4, STAG2, FST, KRIT1, MAPK8, MCM8, AGO4, TIMP2, SMIM13, PALM2AKAP2, SUMF2, ATXN7L3,
PSMB6, SEC23A, TOGARAM2, TMED10, ABR, ABCB1, EIF4G1, NDEL1, CAPRIN1, KTN1, KIF1B, PI4K2B, WIPI2, DNAJB11, EGR1, PPARA, PHF20, NUCKS1, HPS3, DNAJC13, CHD3, IGFBP7, BACH1, SIPA1L3, B4GALT1,
GSTP1, RRM2B, CKB, BCL2, QKI, LDAF1, NARF, TMEM123, TXLNA, QSOX1, SGPP2, C2orf68, LATS2, YEATS2, OAZ2, SLC16A3, MRPL1, NRBP1, METTL4, KIFAP3, VCP, CACUL1, ENPP2, SEPTIN11, IL2RB,
MYO1G, WWTR1, ZNF181, SREBF1, IPO7, MTCL2, MAP1B, STIM2, CDCA4, NIPA2, IL11, PTBP3, PTPN23, DYRK1B, LPAR1, CTSS, KLF7, RAB1B, FEM1C, PLIN5, PTAFR, FBXO46, ARL1, TMEM101, GOLT1B,
NBPF1, ZFAT, MAN1A1, ADORA2B, TNFAIP3, CPD, ATG9A, SPCS3, RELCH, SOCS6, PHC2, ZEB2, FOSL2, TRRAP, RACGAP1, RGS16, GDPGP1, SLC1A5, BRD2, CCNC, TMED2, DEK, ENTR1, NIN, BIRC6,
PAK2, ZCCHC3, UBR3, LMAN1, MAT2A, FBXO38, SGK1, ANLN, DNM1, HIPK1, GPBP1L1, DCAF1, TUBA1A, LRIG1, NAPG, CTTNBP2, ZFYVE1, CENPB, ALS2CL, CCND1, DNAJA1, E2F7, PFKFB2, SMPD1, LCOR,
NLRP1, ACKR3, SURF4, XPO4, P4HB, TRIL, SPART, PROCR, H2AC6, COL1A2, JKAMP, NAA20, COG3, LATS1, KLF10, FXR1, CALM1, ZFR, IST1, CANX, FLOT1, MAVS, PEG10, ZNF780B, RORA,
RRAGA, IRF2BPL, SPPL2B, TBL1XR1, CD2AP, PDE4DIP, GTF2IRD1, FNBP4, ASH1L, CCND2, WNT9A, HSPA9, TYK2, TEX261, TRIM44, YAP1, ARL8B, PPIF, PHIP, CELF1, KIAA1549L, PINK1, CEMIP, SBNO1, ARHGAP5,
HSPG2, AP2B1, MAP3K21, ZFHX3, NUAK2, DEDD, TXN2, KAT6A, LRRK1, PLEKHA1, SF3B1, B4GALT5, RECK, LSS, DCBLD2, LRP1, YTHDF1, SERINC1, NOTCH2, AP000721.4, PSKH1, LOXL4, PABPC4, ARL2, KRT18,
ETFRF1, TTC3, CKAP4, ACSL4, FBLN1, PHLDA3, DYNC2H1, AKT3, H2AC11, SPRYD3, ULK1, N4BP1, MT1G, NR2F6, SOS2, MT2A, SEPTIN2, ZC3H11A, MYADM, SETD5, NAV1, LMBR1L, WEE1, GNB2, ANKRD52,
TNRC6C, MYL6, TNFRSF21, ZMAT3, METTL9, NDUFS8, INPP5B, HTT, MYC, CTDSP2, TLK1, PHC3, ATF7, LAMC2, PIK3CA, ATXN2L, SRPRA, CTSC, TLE4, MNT, ATP2A2, CLDN12, TMEM87A, PRRC2C, SLC35A4,
SLC18A2, SHOC2, PID1, ACTR1A, ACP2, ABI2, NCOR1, VTCN1, XPO7, PDCD4, EIF5A, BNIP2, CDC42, HIBADH, NOL4L, FNDC3A, AUP1, GFPT1, ABHD17B, TRAP1, MYL12B, COL6A1, CITED2, CLASP1, FBXW7,
DCTN1, PLEKHG3, FOXK1, SNTB2, HECTD4, ASB1, HERPUD1, H3C10, RIOK3, ASNSD1, PUF60, PTPRF, ARMCX2, SMARCA4, DUSP6, SLC4A7, NUP210, MIDEAS, C11orf58, EDARADD, PDHX, PLXNA1, CREBRF, ANKRD27, POLR2D,
SACK1G, VAMP7, FBXO30, EMP3, ANAPC13, SNRNP200, ZFP36L1, KPNB1, RBL1, PLAA, GPAA1, KIF21A, ZDHHC4, CIC, SHISA5, RNF168, KCNK6, USP42, PAG1, PRRC1, HAS2, TBL3, CCNT2
